Type: protein
Organism: Homo sapiens

Curated causal relations that act on it:
- PRKCA (Protein kinase C alpha type) down-regulates the activity of [this protein] by phosphorylation at Thr354 (RKPANDItSQLEINF), Thr375 (GRGARGGtRGGRGRI).
  Evidence (PMID 14699138; Homo sapiens, Hodgkin lymphoma cell): We found a strong phosphorylation of Ki-1/57 by PKCalphabeta, PKCdelta, PKClambda/zeta, and especially by PKCsigma, however not by PKCmi. These data show that Ki-1/57 can serve in principal as a substrate for a wide variety of different PKC isoforms but also that its phosphorylation is strongest with PKCsigma.   This suggests that the two threonine residues present in this fragment (Thr354 and Thr375) might be the main target residues for phosphorylation by PKC in vitro.   Ki-1/57 Exits the Nucleus upon PMA Activation
- PRKCB (Protein kinase C beta type) down-regulates the activity of [this protein] by phosphorylation at Thr354 (RKPANDItSQLEINF), Thr375 (GRGARGGtRGGRGRI).
  Evidence (PMID 14699138; Homo sapiens, Hodgkin lymphoma cell): We found a strong phosphorylation of Ki-1/57 by PKCalphabeta, PKCdelta, PKClambda/zeta, and especially by PKCsigma, however not by PKCmi. These data show that Ki-1/57 can serve in principal as a substrate for a wide variety of different PKC isoforms but also that its phosphorylation is strongest with PKCsigma.   This suggests that the two threonine residues present in this fragment (Thr354 and Thr375) might be the main target residues for phosphorylation by PKC in vitro.   Ki-1/57 Exits the Nucleus upon PMA Activation
- PRKCD (Protein kinase C delta type) down-regulates the activity of [this protein] by phosphorylation at Thr375 (GRGARGGtRGGRGRI), Thr354 (RKPANDItSQLEINF).
  Evidence (PMID 14699138; Homo sapiens, Hodgkin lymphoma cell): We found a strong phosphorylation of Ki-1/57 by PKCalphabeta, PKCdelta, PKClambda/zeta, and especially by PKCsigma, however not by PKCmi. These data show that Ki-1/57 can serve in principal as a substrate for a wide variety of different PKC isoforms but also that its phosphorylation is strongest with PKCsigma.   This suggests that the two threonine residues present in this fragment (Thr354 and Thr375) might be the main target residues for phosphorylation by PKC in vitro.   Ki-1/57 Exits the Nucleus upon PMA Activation
- PRKCG (Protein kinase C gamma type) down-regulates the activity of [this protein] by phosphorylation at Thr375 (GRGARGGtRGGRGRI), Thr354 (RKPANDItSQLEINF).
  Evidence (PMID 14699138; Homo sapiens, Hodgkin lymphoma cell): We found a strong phosphorylation of Ki-1/57 by PKCalphabeta, PKCdelta, PKClambda/zeta, and especially by PKCsigma, however not by PKCmi. These data show that Ki-1/57 can serve in principal as a substrate for a wide variety of different PKC isoforms but also that its phosphorylation is strongest with PKCsigma.   This suggests that the two threonine residues present in this fragment (Thr354 and Thr375) might be the main target residues for phosphorylation by PKC in vitro.   Ki-1/57 Exits the Nucleus upon PMA Activation
- PRKCQ (Protein kinase C theta type) down-regulates the activity of [this protein] by phosphorylation at Thr354 (RKPANDItSQLEINF), Thr375 (GRGARGGtRGGRGRI).
  Evidence (PMID 14699138; Homo sapiens): We found a strong phosphorylation of Ki-1/57 by PKCalphabeta, PKCdelta, PKClambda/zeta, and especially by PKCsigma, however not by PKCmi. These data show that Ki-1/57 can serve in principal as a substrate for a wide variety of different PKC isoforms but also that its phosphorylation is strongest with PKCsigma.   This suggests that the two threonine residues present in this fragment (Thr354 and Thr375) might be the main target residues for phosphorylation by PKC in vitro.   Ki-1/57 Exits the Nucleus upon PMA Activation
- PRKCZ (Protein kinase C zeta type) down-regulates the activity of [this protein] by phosphorylation at Thr375 (GRGARGGtRGGRGRI), Thr354 (RKPANDItSQLEINF).
  Evidence (PMID 14699138; Homo sapiens, Hodgkin lymphoma cell): We found a strong phosphorylation of Ki-1/57 by PKCalphabeta, PKCdelta, PKClambda/zeta, and especially by PKCsigma, however not by PKCmi. These data show that Ki-1/57 can serve in principal as a substrate for a wide variety of different PKC isoforms but also that its phosphorylation is strongest with PKCsigma.   This suggests that the two threonine residues present in this fragment (Thr354 and Thr375) might be the main target residues for phosphorylation by PKC in vitro.   Ki-1/57 Exits the Nucleus upon PMA Activation

Regulated entity: HABP4
Identifier: Q5JVS0
Protein name: Intracellular hyaluronan-binding protein 4